(R)-2-(n-Propyl)-malate
KEGG compound C03328

[Properties]
* Formula: C7H12O5
* Exact mass: 176.0685
* Mol weight: 176.17

[Cross-references]
* PubChem: 6175
* ChEBI: 27567
* J-GLOBAL: J2.023.769D
